MNXR175122: xenobiotic-transporting ATPase

Reaction: Xylostasin [side 1] + H(+) [side 2] + ADP [side 2] + phosphate [side 2] = Xylostasin [side 2] + ATP [side 2] + H2O [side 2]
Mass and charge balanced. Transport between compartments.
EC numbers: 3.6.3.44 (Transferred entry: 7.6.2.2)

The same reaction in each source database:
- ModelSEED rxn18820 (xenobiotic-transporting ATPase; 3.6.3.44-RXN.ce.metaexp.CPD-14196_CPD-14196; ATP phosphohydrolase (steroid-exporting); ATP phosphohydrolase (xenobiotic-exporting); MDR protein; P-glycoprotein; PDR protein; multidrug-resistance protein; pleiotropic-drug-resistance protein; steroid-transporting ATPase): H2O [inside] + ATP [inside] + Xylostasin [inside] = ADP [inside] + Phosphate [inside] + H+ [inside] + Xylostasin [outside]
